methylglyoxal degradation VII

Source: MetaCyc pathway diagram

Identifier: PWY-5456

Processes:
1. methylglyoxal + NAD+ + H2O => pyruvate + NADH + 2 H+
   catalysed by: methylglyoxal oxidase (needs or is activated by Mg2+, β-D-fructose 1,6-bisphosphate) (inhibited by NADP+); methylglyoxal oxidase
